17β-Hydroxysteroid dehydrogenase 2, inhibition leads to Estradiol availability, increased
Key event relationship 3464, AOP-Wiki
Upstream event: 17β-Hydroxysteroid dehydrogenase 2, inhibition
Downstream event: Estradiol availability, increased

Part of:
- 17β-Hydroxysteroid dehydrogenase 2, inhibition leading to activation, estrogen receptor alpha (AOP 565)